Agmatine biosynthesis in Geobacter sulfurreducens (strain ATCC 51573 / DSM 12127 / PCA)

Class: Amine and polyamine biosynthesis

Sub-pathway: agmatine from L-arginine
Step 1 of 1: Biosynthetic arginine decarboxylase, gene speA (GSU2537), UniProt A0A4W3, EC 4.1.1.19
  L-arginine + H(+) = agmatine + CO2 [RHEA:17641]
  Cofactors: Mg(2+), pyridoxal 5'-phosphate
  Evidence for the pathway: by sequence model
